Regulator: TRIP13
Type: protein
Organism: Homo sapiens
Identifier: Q15645
Protein name: Pachytene checkpoint protein 2 homolog

Targets:
1. TRIP13 stabilizes EGFR by binding. PMID 32860853
2. TRIP13 destabilizes MCC (complex) by binding. PMID 25092294